Organism: Mus musculus

Receptors in cell-cell communication lists:
- Adam22 (Disintegrin and metalloproteinase domain-containing protein 22): listed by ConnectomeDB2025, LIANA mouse consensus; PMID 20220021
- Adam23 (Disintegrin and metalloproteinase domain-containing protein 23): listed by ConnectomeDB2025, LIANA mouse consensus; PMID 20220021, 22405860, 38194969
- Flot1 (Flotillin-1): listed by LIANA mouse consensus
- Stx1a (Syntaxin-1A): listed by LIANA mouse consensus

Ligand: Lgi3
Protein name: Leucine-rich repeat LGI family member 3